A compound

## Properties
- Formula: C17H26O15R2

## Reactions
- UDP-glucose + 1,2-Diacyl-3-alpha-D-glucosyl-sn-glycerol <=> UDP + this compound (R05164, EC 2.4.1.208)
- Phosphatidylglycerol + this compound <=> 1,2-Diacyl-sn-glycerol + Glycerophosphoglycoglycerolipid (R10849, EC 2.7.8.20)

## Pathways
- Glycerolipid metabolism (map00561)
- Metabolic pathways (map01100)

## Classification
- Lipids > GL  Glycerolipids > GL05 Glycosyldiradylglycerols > GL0501 Glycosyldiacylglycerols

This compound is alpha-Kojibiosyldiacylglycerol.
KEGG compound C06365
Also called: Glc-alpha1->2Glc-alpha1->3acyl2Gro; Glcalpha1->2Glcalpha1->3acyl2Gro; 1,2-Diacyl-3-O-[alpha-D-glucopyranosyl-(1->2)-O-alpha-D-glucopyranosyl]-sn-glycerol

## Comment
- Generic compound in reaction hierarchy

## Cross-references
- PubChem: 8601
